# IVNS1ABP
Organism: Homo sapiens
Identifier: Q9Y6Y0
Protein name: Influenza virus NS1A-binding protein

Regulation collected from pathway and interaction resources:
Signalling regulators without a cited paper, each activates IVNS1ABP: EGFR, GAB1, GAB2, GEM, JAK1, JAK2, KIR2DL1, KIR2DL3, KIR2DL5B, KIR3DL1, KIR3DL2, SIGLEC10, SIRPB1 [KEGG]
FOXP3 (Forkhead box protein P3) regulates transcription of IVNS1ABP [HTRIdb; PMID 20554955]
Binding partners, no direction known: CHD3 [HPRD, SPIKE; PMID 16169070]; PFN2 [HPRD, SPIKE; PMID 16169070]; TRA2B [HPRD, SPIKE; PMID 16169070]; VIM [HPRD, SPIKE; PMID 16169070]

Intercellular roles and location: intracellular